Organism: Sphingobium sp. (strain NBRC 103272 / SYK-6)

Member: Formate--tetrahydrofolate ligase, gene fhs, UniProt O66164, EC 6.3.4.3
  (6S)-5,6,7,8-tetrahydrofolate + formate + ATP = (6R)-10-formyltetrahydrofolate + ADP + phosphate [RHEA:20221]
  Evidence for the pathway: by sequence model
Member: 5,10-methylenetetrahydrofolate reductase, gene metF, UniProt G2IQS8, EC 1.5.1.54
  (6R)-5,10-methylene-5,6,7,8-tetrahydrofolate + NADH + H(+) => (6S)-5-methyl-5,6,7,8-tetrahydrofolate + NAD(+) [RHEA:19821]
  Cofactors: FAD
  Function: Catalyzes the NADH-dependent reduction of 5,10-methylenetetrahydrofolate to 5-methyltetrahydrofolate. Is required to provide the methyl group necessary for methionine synthetase to convert homocysteine to methionine; the methyl group is given by 5-methyltetrahydrofolate (By similarity). Is required for Sphingobium SYK-6 to grow on vanillate or syringate as the sole source of carbon (Ref.3).
  Evidence for the pathway: by similarity

Pathway: tetrahydrofolate interconversion (one-carbon metabolism) in Sphingobium sp. (strain NBRC 103272 / SYK-6).
